Extracellular exchange in Escherichia coli ATCC 8739
Subsystem of iEcolC_1368, a genome-scale metabolic model of Escherichia coli ATCC 8739. It holds 384 reactions.

Boundary reactions, extracellular space, leaves the system: L-alanine-D-glutamate-meso-2,6-diaminoheptanedioate-D-alanine; L-alanine-L-glutamate; L-alanine-D-glutamate-meso-2,6-diaminoheptanedioate; L-alanine-D-glutamate; 3 AMP; Acetate; Acetoacetate; Acetaldehyde; N-Acetyl-D-galactosamine; N-Acetyl-D-galactosamine 1-phosphate; N-Acetyl-D-glucosamine; Enterochelin; Ethanolamine; N-Acetyl-D-glucosamine 1-phosphate; Ethanesulfonate; N-Acetyl-D-mannosamine; N-Acetylmuramate; N-Acetylneuraminate; Ethanol; D-Fructose 6-phosphate; Formaldehyde; 4-Amino-4-deoxy-L-arabinose modified core oligosaccharide lipid A; O-Acetyl-L-serine; Adenine; Fe(III)dicitrate; Ferric 2,3-dihydroxybenzoylserine; Fe(III)hydroxamate; Fe(III)hydoxamate, unloaded; Ferrichrome; Ferrichrome minus Fe(III); Fe-enterobactin; Generic ferrioxamine-Fe-III; Ferroxamine minus Fe(3); Adenosine; Adenosylcobalamin; Silver; Agmatine; 2-Oxoglutarate; Beta-Alanine; D-Alanine; L-Alanine; D-Alanyl-D-alanine; D-Allose; Allantoin; AMP; N-Acetyl-D-glucosamine(anhydrous)N-Acetylmuramic acid; Formate; D-Fructose; Fructoselysine; D-Fructuronate; L-Fucose; Fumarate; L-Arabinose; Arbutin; Fusidic acid; Aerobactin minus Fe3; Aerobactin; D-Glucose 1-phosphate; Sn-Glycero-3-phosphocholine; Sn-Glycero-3-phosphoethanolamine; L-Arginine; L-Ascorbate; L-Asparagine; Arsenite; L-Aspartate; Glycerophosphoglycerol; Sn-Glycero-3-phospho-1-inositol; Glycerophosphoserine; D-Glucose 6-phosphate; D-Galactose; Biotin; Butyrate (n-C4:0); Butanesulfonate; Beta D-Galactose; Alpha-D-Galactose 1-phosphate; (R)-Propane-1,2-diol; Cobinamide; Cadmium; Cys Gly; D-Galactarate; D-Galactonate; L-Galactonate; Galactitol; D-Galacturonate; Choline; N,N'-diacetylchitobiose; Citrate; D-Glucosamine; (S)-Propane-1,2-diol; D-Glucosamine 6-phosphate; Gamma-butyrobetaine; Chloramphenicol; CMP; GDP; D-Gluconate; D-Glucarate; D-Glucuronate; D-Glucuronate 1-phosphate; Core oligosaccharide lipid A; Core oligosaccharide lipid A diphosphate; Coprogen; L-Glutamine; 1,4-alpha-D-glucan; L-Glutamate; Glycine; Coprogen unloaded (no Fe(III)); L-Carnitine; D-Glyceraldehyde; D-Carnitine; 1,5-Diaminopentane; Cytosine; Cu+; Glycine betaine; Glycerol; (R)-Glycerate; Glycerol 2-phosphate; Glycerol 3-phosphate; Hydrogen cyanide; Cyanate; Glycolate; D-Cysteine; GMP; L-Cysteine; Guanosine; 2',3'-Cyclic AMP; Oxidized glutathione; Cytidine; Reduced glutathione; Deoxyadenosine; 2',3'-Cyclic CMP; DAMP; Decanoate (n-C10:0); DCMP; Deoxycytidine; Dodecanoate (n-C12:0); GTP; Guanine; Hydrogen; Hydrogen peroxide; Hydrogen sulfide; Hepta-acylated core oligosaccharide lipid A (E. coli); Hepta-acylated KDO(2)-lipid (A); DGMP; Deoxyguanosine; Dihydroxyacetone; DIMP C10H12N4O7P; Deoxyinosine; Hexadecanoate (n-C16:0); Hexadecenoate (n-C16:1); 2',3'-Cyclic GMP.

Boundary reactions, extracellular space, leaves the system: Mercury charged 2; L-Histidine; Dimethyl sulfide; Dimethyl sulfoxide; L-Homoserine; Dopamine; Hexanoate (n-C6:0); Doxorubicin; 2',3'-Cyclic UMP; DTMP; DUMP; Hypoxanthine; L-Idonate; L-Isoleucine; Deoxyuridine; 2,3-diaminopropionate; (enterobacterial common antigen)x4 core oligosaccharide lipid A; Phosphoethanolamine KDO(2)-lipid (A); IMP; Indole; Myo-Inositol; D-Sorbitol; Meso-2,6-Diaminoheptanedioate; Inosine; Isethionic acid; D-Serine; L-Serine; KDO(2)-lipid IV(A); 2-Dehydro-3-deoxy-D-gluconate; D-Lactate; L-Lactate; Shikimate; 3,4-Dihydroxyphenylacetaldehyde; Sulfur dioxide; Sulfite; Lactose; L-Leucine; KDO(2)-lipid (A); Cold adapted KDO(2)-lipid (A); Lipoate; Spermidine; Succinate; 3 CMP; Sucrose; Sulfoacetate; L-Lysine; L-Lyxose; D-Malate; D-tartrate; L-tartrate; Taurine; Thiocyanate; L-Malate; Maltose; Maltohexaose; Maltopentaose; Maltotriose; Maltotetraose; Thiamin; L-Threonine; D-Mannose; L-Threonine O-3-phosphate; Guanosine 3 phosphate; Thymine; Thymidine; Trimethylamine; Trimethylamine N-oxide; D-Mannose 6-phosphate; 2(alpha-D-Mannosyl)-D-glycerate; Melibiose; Methanol; D-Methionine; Trehalose; L-Tryptophan; L-Methionine; Thiosulfate; L-methionine-R-sulfoxide; Tetradecanoate (n-C14:0); 3-hydroxycinnamic acid; Tetradecenoate (n-C14:1); Tetracycline; L-Methionine Sulfoxide; Minocycline; Myo-Inositol hexakisphosphate; 3-Hydroxypropanoate; Tyramine; L-Tyrosine; Phosphotyrosine; UDP-N-acetyl-D-glucosamine; UDP-N-acetyl-D-galactosamine; UDPglucose; UDPgalactose; UDP-D-glucuronate; S-Methyl-L-methionine; D-Mannitol; Methanesulfonate; Nitrous oxide; Nicotinate; NMN; Nitric oxide; UMP; Uracil; Urea; Uridine; L-Valine; Xanthine; Nitrite; Nitrate; Xanthosine 5'-phosphate; 3-(3-hydroxy-phenyl)propionate; Xanthosine; D-Xylose; Novobiocin; (O16 antigen)x4 core oligosaccharide lipid A; Superoxide anion; Octadecanoate (n-C18:0); L-Xylulose; Octadecenoate (n-C18:1); Octanoate (n-C8:0); Ornithine; Orotate; Phenylacetaldehyde; Phenethylamine; L-Phenylalanine; Protoheme; 3 UMP; (R)-Pantothenate; Propionate (n-C3:0); Propanal; Phenylpropanoate; Phosphonate; 4-Aminobutanoate; L-Proline; L-Prolinylglycine; Psicoselysine; O-Phospho-L-serine; Putrescine; Pyridoxamine; Pyridoxal; 4-Hydroxyphenylacetaldehyde; Pyridoxine; Pyruvate; Quinate; Alpha-D-Ribose 5-phosphate; Rifampin; 5-Dehydro-D-gluconate; D-Ribose; L-Rhamnose; 5-Methylthio-D-ribose; Ribitol.

Boundary reactions, extracellular space, leaves the system: Cis-Aconitate; Isocitrate; Ferrioxamine-B-fe; Phosphoenolpyruvate; 4-Hydroxyphenylacetate; Ferrioxamine-B; Tricarballylate; Trithionate; 4-Hydroxy-L-threonine; 4-Aminobenzoate; Ferrioxamine-E-fe; O-antigen-x20-core-oligosaccharide-lipid-A; Ferrioxamine-E; 2-3-dihydroxybenzoylserine trimer; Tetrathionate; Salmochelin-S4; Residual-atoms-of-reaction-DMBZIDSYN; Undecaprenyl diphosphate galactose-rhamnose-mannose-abequose-acetyl; Oxaloacetate; Salmochelin-S2-Fe-III; Benzoate; 1,3-Propanediol; D-Arabitol; L Cystine; 2-3-dihydroxybenzoylserine trimer-Fe-III; Deoxyribose; Salmochelin-S4-Fe-III; D-Glycerate 2-phosphate; Iron; KO-KDO-LIPID A; Salmochelin-S2; Formamide; Membrane LPS mixture; Salmochelin-SX; 3 Hydroxyphenylacetic acid; 2-Aminoethylphosphonate; O6 antigen x4 core oligosaccharide lipid A; D Arabinose; N Ribosylnicotinamide; 3 Nitrotyramine; 6 Aminopenicillanic acid; 4 Hydroxyphenylacetic acid; Penicillin G; Aminoimidazole-riboside; Phenylacetic acid; 1-deoxy-D-xylulose; Salicin; 3-Phospho-D-glycerate; Ferrioxamine-G-fe; D Galactosamine; Raffinose; Undecaprenyl diphosphate galactose-rhamnose-mannose-abequose; D-Tagatose; L-gulonate; Ferrioxamine-G; Diacetyl C4H6O2; Cellobiose; R R 2 3 Butanediol C4H10O2.

Boundary reactions, extracellular space, both ways: Fe2+; Iron (Fe3+); Calcium; Cob(I)alamin; Chloride; CO2; D-Glucose; Co2+; Copper; H+; H2O; Selenate; Potassium; Selenite; Sulfate; Magnesium; Tungstate; Manganese; Molybdate; Sodium; Ammonium; Nickel; O2; Zinc; Phosphate.

Boundary reactions, extracellular space, closed by default: Chitobiose.